YSH1 (SGD:S000004267)
Organism: Saccharomyces cerevisiae S288C
Type: Gene Ontology causal activity model

Annotated activities:
- YSH1 has RNA endonuclease activity [PMID 15037765]
- YSH1 acts in termination of RNA polymerase II transcription [PMID 18971324]
- YSH1 acts in sno(s)RNA 3'-end processing [PMID 18971324]
- YSH1 acts in RNA splicing [PMID 18971324]
- YSH1 acts in snoRNA splicing [PMID 18971324]
- YSH1 acts in mRNA processing [PMID 18971324]
- YSH1 has zinc ion binding [PMID 30358795]
Other statements:
- YSH1 (part of mRNA cleavage and polyadenylation specificity factor complex) [PMID 10523662]